Pathway figure: Resistance to Diet-Induced Obesity in Mice with Synthetic Glyoxylate Shunt
Paper: Resistance to Diet-Induced Obesity in Mice with Synthetic Glyoxylate Shunt. Jason T. Dean, et al. Cell Metab. ;9(6):525-536. PMC4277884, Figure 1
Candidate Homo sapiens genes, from OCR of the figure and alias matching: DLD, DLAT, PDHB, PDHX, CPT1A, PAEP, ME1, PDHA1, PDHA2, PCK2

Caption: Red lines represent the metabolic cycle for complete acetyl-CoA oxidation including the glyoxylate shunt enzymes, which are shaded orange. This pathway is expected to increase fatty acid degradation by decreasing malonyl-CoA levels. The gray dashed lines represent alternative pathways, which include acetyl-CoA incorporation into oxaloacetate for gluconeogenesis and malonyl-CoA for lipid biosynthesis, as well as the part of TCA cycle that is bypassed. The dashed green line represents allosteric inhibition. Abbreviations: PDH: pyruvate dehydrogenase, CPT1a: carnitine palmitoyltransferse-1a, PEPCK: phosphoenolpyruvate carboxykinase, ME1: cytosolic malic enzyme.
